a [Co(I) methoxylated-aromatic-compound-specific corrinoid protein] (cpd48673) in ModelSEED biochemistry

formula C54H80CoN14O9R2, charge 1; SMILES *[NH2+][C@@H](Cc1c[nH]c[n+]1[Co-4]123[N]4C5=C(C)C6=[N+]1C(=CC1=[N+]2C(=C(C)C2=[N+]3[C@@](C)([C@H]4[C@H](CC(N)=O)[C@@]5(C)CCC(=O)NC[C@@H](C)O)[C@@](C)(CC(N)=O)[C@@H]2CCC(N)=O)[C@@](C)(CC(N)=O)[C@@H]1CCC(N)=O)C(C)(C)[C@@H]6CCC(N)=O)C(*)=O

Synonyms: a [Co(I) MtoC corrinoid protein]

MetaCyc Co1-MtoC-Proteins

Formed in:
- H4MPT + a [methyl-Co(III) methoxylated-aromatic-compound-specific corrinoid protein] <=> H+ + a [Co(I) methoxylated-aromatic-compound-specific corrinoid protein] (rxn57888)
- THF-GLU-N + a [methyl-Co(III) methoxylated-aromatic-compound-specific corrinoid protein] <=> H+ + a [Co(I) methoxylated-aromatic-compound-specific corrinoid protein] (rxn58060)
Consumed in:
- H+ + Vanillate + a [Co(I) methoxylated-aromatic-compound-specific corrinoid protein] <=> Protocatechuate + a [methyl-Co(III) methoxylated-aromatic-compound-specific corrinoid protein] (rxn57439)
- H+ + 2-methoxyhydroquinone + a [Co(I) methoxylated-aromatic-compound-specific corrinoid protein] <=> Hydroxyquinol + a [methyl-Co(III) methoxylated-aromatic-compound-specific corrinoid protein] (rxn57496)
- H+ + 3-methoxybenzoate + a [Co(I) methoxylated-aromatic-compound-specific corrinoid protein] <=> 3-Hydroxybenzoate + a [methyl-Co(III) methoxylated-aromatic-compound-specific corrinoid protein] (rxn57549)
- H+ + a methoxylated aromatic compound + a [Co(I) methoxylated-aromatic-compound-specific corrinoid protein] <=> Phenols + a [methyl-Co(III) methoxylated-aromatic-compound-specific corrinoid protein] (rxn57609)
- H+ + Syringic acid + a [Co(I) methoxylated-aromatic-compound-specific corrinoid protein] <=> 3-O-Methylgallate + a [methyl-Co(III) methoxylated-aromatic-compound-specific corrinoid protein] (rxn57725)
- H+ + veratrole + a [Co(I) methoxylated-aromatic-compound-specific corrinoid protein] <=> Guaiacol + a [methyl-Co(III) methoxylated-aromatic-compound-specific corrinoid protein] (rxn57764)
- H+ + 4-Anisic acid + a [Co(I) methoxylated-aromatic-compound-specific corrinoid protein] <=> 4-Hydroxybenzoate + a [methyl-Co(III) methoxylated-aromatic-compound-specific corrinoid protein] (rxn57831)
- H+ + Guaiacol + a [Co(I) methoxylated-aromatic-compound-specific corrinoid protein] <=> Catechol + a [methyl-Co(III) methoxylated-aromatic-compound-specific corrinoid protein] (rxn58110)
- H+ + 2-methoxybenzoate + a [Co(I) methoxylated-aromatic-compound-specific corrinoid protein] <=> SALC + a [methyl-Co(III) methoxylated-aromatic-compound-specific corrinoid protein] (rxn58164)